11-O-Demethyl-17-O-deacetylvindoline (cpd02650) in ModelSEED biochemistry

formula C22H29N2O5, charge 1, mass 400.0; SMILES CC[C@]12C=CC[NH+]3CC[C@@]4(c5ccc(O)cc5N(C)[C@H]4[C@@](O)(C(=O)OC)[C@@H]1O)[C@@H]32; InChIKey MNCVVTFLNVITRD-RLFCDOPRSA-O

Synonyms: 11-O-demethyl-17-O-deacetylvindolinium cation; 3beta,4beta,16-trihydroxy-3alpha-(methoxycarbonyl)-1-methyl-6,7-didehydro-2beta, 5alpha,12beta,19alpha-aspidospermidin-9-ium; 4-O-deacetyl-16-O-demethylvindoline; methyl (2beta,3beta,4beta,5alpha,19alpha)-3,4,16-trihydroxy-1-methyl-6,7-didehydroaspidospermidin-9-ium-3-carboxylate

KEGG C04318; MetaCyc 11-O-DEMETHYL-17-O-DEACETYLVINDOLINE; ChEBI 57657

Formed in:
- O2 + 2-Oxoglutarate + 16-Methoxy-2,3-dihydro-3-hydroxytabersonine => CO2 + Succinate + 11-O-Demethyl-17-O-deacetylvindoline (rxn49647)
Consumed in:
- S-Adenosyl-L-methionine + 11-O-Demethyl-17-O-deacetylvindoline <=> S-Adenosyl-homocysteine + H+ + Deacetylvindoline (rxn02310, EC 2.1.1.94)